Ribose-5-phosphate isomerase A (gene RPIA, UniProt Q1JC89, HMDBP14166); also called Phosphoriboisomerase A, PRI

Organism: Streptococcus pyogenes MGAS2096
EC: 5.3.1.6
Specific function: Catalyzes the reversible conversion of ribose-5-phosphate to ribulose 5-phosphate.
Domains: Rib_5-P_isom_A (PF06026)

Associated metabolites
ribose-5-phosphate

Pathways
Biosynthesis of amino acids (map01230); Biosynthesis of secondary metabolites (map01110); Carbon metabolism (map01200); Microbial metabolism in diverse environments (map01120); Pentose phosphate pathway (map00030)

Gene Ontology
Biological process: pentose-phosphate shunt, non-oxidative branch
Molecular function: ribose-5-phosphate isomerase activity

References
PMID 16636287